Olfr469 (MGI:MGI:3030303)
Organism: Mus musculus
Type: Gene Ontology causal activity model

Annotated activities:
- Or5p50 acts causally upstream of or within sensory perception of smell [PMID 14611657]
- Or5p50 acts causally upstream of or within G protein-coupled receptor signaling pathway [PMID 14611657]
- Or5p50 has olfactory receptor activity [PMID 14611657]
Other statements:
- Or5p50 (located in membrane) [PMID 14611657]